MNXR204847: reaction in the MetaNetX namespace

Reaction: fluvastatin-CoA form (MNXM1582452) [side 1] = fluvastatin-CoA form (MNXM1582452) [side 2]
Mass and charge balanced. Transport between compartments.
Compounds:
- fluvastatin-CoA form (MNXM1582452; vmhM:fvscoa), C45H57FN8NaO19P3S, charge -4, SMILES CC(C)N1C2=CC=CC=C2C(C2=CC=C(F)C=C2)=C1/C=C/C(O)CC(O)CC(=O)SCCN=C([O-])CCN=C([O-])C(O)C(C)(C)COP(=O)(O)OP(=O)(O)OCC1OC(N2C=NC3=C(N)N=CN=C32)C(O)C1OP(=O)([O-])[O-].[H].[Na]

The same reaction in each source database:
- VMH FVSCOAitx: fluvastatin-CoA form [cytosol] => fluvastatin-CoA form [peroxisome]
